Pathway figure: Working-hypothesis: Schematic diagram of the metabolic pathways altered by a shift from S-HD to E-HD
Paper: Hemodialysis employing molecular hydrogen (H2) enriched dialysis solution may improve dialysis related fatigue through impact on energy metabolism. Masaaki Nakayama, et al. Sci Rep. 2025;15(NA). PMC11814270, F8

Caption: Working-hypothesis: Schematic diagram of the metabolic pathways altered by a shift from S-HD to E-HD. Relatively enhanced metabolic pathways, i.e., glycolysis, and fatty acid metabolism in S-HD, are suppressed in E-HD, while relatively suppressed citric acid cycle in S-HD, is ameliorated in E-HD (a). Glutathion synsethis is facilitated in E-HD as compared to S-HD (b). S-HD: standard hemodialysis, E-HD: electrolyzed water hemodialysis
